fa4 (cpd11438) in ModelSEED biochemistry

formula C15H29O2, charge -1, mass 241.0

Synonyms: Fatty acid (Anteiso-C15:0)

BiGG fa4

Formed in:
- 10 NADPH + 14 H+ + 5 Malonyl-CoA + 2-Methylbutyryl-CoA <=> 4 H2O + 10 NADP + 6 CoA + 5 CO2 + fa4 (rxn05279)
Consumed in:
- ATP + CoA + H+ + fa4 <=> PPi + AMP + fa4coa (rxn05248, EC 6.2.1.3)
- ATP + CoA + H+ + fa4 <=> PPi + AMP + Anteiso-C15:0 CoA (rxn10405, EC 6.2.1.3)
- Glycerol-3-phosphate + 0.024 Palmitate + 0.116 ocdca + 0.004 Myristic acid + 0.013 fa1 + 0.15 fa11 + 0.35 fa12 + 0.169 fa3 + 0.792 fa4 + 0.033 fa6 + 0.186 Fatty Acid (Anteiso-C19:0) + 0.063 Fatty Acid (C20:0) <=> 0.02 phosphatidate (Saureus) (rxn10872)
- 10.1 Palmitate + 7.7 fa11 + 18.1 fa12 + 19.3 fa3 + 32.7 fa4 + 4.7 fa6 <=> SA Free Fatty Acids (rxn10882)